SEED subsystem: DNA repair, bacterial UvrD and related helicases

Functional roles, each with the reactions it catalyses.

ATP-dependent DNA helicase UvrD/PcrA
  rxn13783: (nothing) <=> DNA replication

Class: DNA Metabolism > DNA repair